Organism: Escherichia coli K-12 MG1655
General function: response to copper ion
Specific function: Involved in resistance toward heavy metals.

Gene Ontology
Function: copper ion binding; cytoplasm; metal ion binding; protein homooligomerization; response to copper ion

Protein: Divalent-cation tolerance protein CutA (cutA, b4137, UniProt P69488)